Organism: Bos taurus
Type: enzyme
General function: Involved in potassium ion transport
Specific function: Regulatory subunit of the calcium activated potassium KCNMA1 (maxiK) channel. Modulates the calcium sensitivity and gating kinetics of KCNMA1, thereby contributing to KCNMA1 channel diversity. Increases the apparent Ca(2+)/voltage sensitivity of the KCNMA1 channel. It also modifies KCNMA1 channel kinetics and alters its pharmacological properties. It slows down the activation and the deactivation kinetics of the channel. Acts as a negative regulator of smooth muscle contraction by enhancing the calcium sensitivity to KCNMA1. Its presence is also a requirement for internal binding of the KCNMA1 channel opener dehydrosoyasaponin I (DHS-1) triterpene glycoside and for external binding of the agonist hormone 17-beta-estradiol (E2). Increases the binding activity of charybdotoxin (CTX) toxin to KCNMA1 peptide blocker by increasing the CTX association rate and decreasing the dissociation rate (By similarity).

Associated metabolites
Estradiol; Potassium; Celastrol; 17beta-Estradiol 3-sulfate

Protein: Calcium-activated potassium channel subunit beta-1 (gene KCNMB1, UniProt Q28067, BMDBP02170)